Organism: Escherichia coli K-12 MG1655
General function: oxidoreductase activity
Specific function: Probable electron transporter.

Gene Ontology
Function: FMN binding; iron ion binding; oxidoreductase activity

Protein: Uncharacterized protein YqcA (yqcA, b2790, UniProt P65367)